Pathway figure: CTGF Signaling Network ModelWe compiled a list of molecules known to be associated with hematopoiesis () and reported to interact directly or indirectly with CTGF and each other using EXERBT text mining and Pathway Commons, respectively ( and )
Paper: Stroma-Derived Connective Tissue Growth Factor Maintains Cell Cycle Progression and Repopulation Activity of Hematopoietic Stem Cells In Vitro. Rouzanna Istvánffy, et al. Stem Cell Reports. 2015 Nov 10;5(5):702-715. PMC4649380, F5
Possible Homo sapiens genes, matched automatically to the figure's text: SKP2, EP300, SMAD2, SMAD3, SMAD4, TGFB1, TGFB2, TGFB3, TGFBR2, TP53, E2F1, CDKN1A, CDKN1B, EGFR, FOXO1, CCNE1, CCNE2, CDK2, IGF2R, ITGAV, ITGB3, CCND1, PTEN, CDK6, CDK4, CTNNB1, FOS, FZD3, FZD6, FZD4, FZD5, FZD7, FZD2, FZD1, FZD10, FZD8, LRP5, MYC, GSK3B

Caption: CTGF Signaling Network ModelWe compiled a list of molecules known to be associated with hematopoiesis () and reported to interact directly or indirectly with CTGF and each other using EXERBT text mining and Pathway Commons, respectively ( and ). Information about the nature of the interaction are described in detail in . Interaction partners with links to cell-cycle progression were chosen to determine how CTGF would affect cell-cycle progression (). The latter interaction partners were compiled into a network, which was then visualized using Edinburgh Pathway notation. () In the model, activation links (A, green lines), inhibitory links (I, red lines), binding partners (B, black lines), phosphorylation targets (black lines), cytosol-nucleus transport (T, blue lines), and possible synergistic actions (&) are shown.
